Rdh16, retinol dehydrogenase 16 (Mus musculus)
==============================================

Lipid-related gene in the LIPID MAPS Proteome Database (LMP004979). Gene ID 19683. UniProt O54909.

Synonyms: CRAD; CRAD1; Rdh6
Map Location: 10 D3 10
Similarity: Belongs to the short-chain dehydrogenases/reductases (SDR) family.
GO function: protein homodimerization activity (IDA); retinol dehydrogenase activity (IDA)
GO process: 9-cis-retinoic acid biosynthetic process (IDA); oxidation-reduction process (IDA)
GO component: endoplasmic reticulum lumen (IDA); integral component of organelle membrane (IDA)
Domains: Glucose/ribitol dehydrogenase; NAD(P)-binding domain; Short-chain dehydrogenase/reductase SDR; Short-chain dehydrogenase/reductase, conserved site